KXD1: innate immunity interactions
Curated in InnateDB. Organism: Homo sapiens.

- ARHGDIG interacts with KXD1 (physical association). two hybrid, PMID 25416956
- IFT20 interacts with KXD1 (physical association). pull down, T cell, embryonic kidney cell line, PMID 16189514; affinity chromatography technology, PMID 16189514
- KRT81 interacts with KXD1 (physical association). pull down, T cell, embryonic kidney cell line, PMID 16189514; affinity chromatography technology, PMID 16189514
- KXD1 interacts with RABGEF1 (physical association). pull down, T cell, embryonic kidney cell line, PMID 16189514; affinity chromatography technology, PMID 16189514